ARHGAP19 (Rho GTPase activating protein 19)
Homo sapiens, PhosphoSitePlus regulatory sites

Protein type: GAP; GAP, Rac/Rho
UniProt: Q14CB8

Modified sites with a known effect (1):
- S422 phosphorylation: QKRARSRsFSGLIKR | function: molecular association, regulation | note: binding protects from dephosphorylation of the T404 and T476 residues; binding to 14-3-3 proteins | PMID 29420299
